Signaling cascades through Twist and their roles in carcinogenesis
Novel Molecular Markers for Breast Cancer. Kazushi Inoue, et al. Biomark Cancer. 2016;8:25-42. PMC4790586, F5

Signaling cascades through Twist and their roles in carcinogenesis. The bHLH TF Twist1 induces EMT and escape to oncogenic hyperproliferation-induced fail-safe program, facilitating the intravasation of cancer cells in the systemic circulation and their dissemination to distant organs. It is overexpressed in a variety of cancers, including breast, lung, prostate, and gastric carcinomas. The nuclear protein Twist is activated by a variety of signal transduction pathways, including N-Myc, NF-κB, HIF1α, signal transducer and activator of transcription 3 (STAT3), Ras, mitogen-activated protein kinase, Akt,,, and Wnt signaling. Activated Twist, in turn, upregulates N-cadherin, fibronectin, and vimentin and downregulates E-cadherin and α/γ catenin, which are the hallmarks of EMT. EMT programs are orchestrated by a set of pleiotropically acting TFs—including Twist, Slug, Snail, ZEB1, ZEB2, FOXC2, and others—which organize entrance into a mesenchymal state by suppressing the expression of epithelial markers and inducing expression of other markers associated with the mesenchymal state. Twist plays an important role in some other physiological processes involved in metastasis, such as angiogenesis, invadopodia, extravasation, and chromosomal instability by activating matrix metalloproteinases, and inhibits tissue inhibitor of metalloproteinases. Twist also protects cancer cells from apoptotic cell death through inactivation of the ARF-p53 pathway. In addition, Twist increases BC stem cells by transcriptional repression of CD24 to increase CD44-high and CD24-low cell population and confers chemotherapy resistance.

Possible Homo sapiens genes, matched automatically to the figure's text: STAT3, CDH2, CDH1, CD24, FOXC2, ZEB1
